EC 1.14.11.78: (R)-3-[(carboxymethyl)amino]fatty acid dioxygenase/decarboxylase

Reaction catalysed:
- a (3R)-3-[(carboxymethyl)amino]fatty acid + 2 2-oxoglutarate + 2 O2 = a (3R)-3-isocyanyl-fatty acid + 2 succinate + 3 CO2 + 2 H2O
Comments:
- Requires Fe(II).
- The enzyme, found in actinobacterial species, participates in the biosynthesis of isonitrile-containing lipopeptides.
- The reaction comprises two catalytic cycles, each consuming an oxygen molecule and a 2-oxoglutarate molecule.
- In the first cycle the substrate is hydroxylated, while in the second cycle the enzyme catalyzes a decarboxylation/oxidation reaction that produces an isonitrile group.
Class: Oxidoreductases (EC 1.-.-.-) > Acting on paired donors, with incorporation or reduction of molecular oxygen. The oxygen incorporated need not be derived from O2 (EC 1.14.-.-) > With 2-oxoglutarate as one donor, and incorporation of one atom each of oxygen into both donors (EC 1.14.11.-)
Rhea reactions: a (3R)-3-[(carboxymethyl)amino]fatty acid + 2 2-oxoglutarate + 2 O2 = a (3R)-3-isocyanyl-fatty acid + 2 succinate + 3 CO2 + 2 H2O (RHEA:74931); (3R)-3-[(carboxymethyl)amino]butanoate + 2 2-oxoglutarate + 2 O2 = (3R)-3-isocyanylbutanoate + 2 succinate + 3 CO2 + 2 H2O (RHEA:74935)
Cofactors recorded on its proteins: Fe(2+) (5)

Swiss-Prot proteins (5 in 5 organisms):
- Mycobacterium bovis (strain ATCC BAA-935 / AF2122/97): BQ2027_MB0100 (P67756)
- Mycobacterium marinum (strain ATCC BAA-535 / M): mmaE (B2HKM3)
- Mycobacterium tuberculosis (strain ATCC 25618 / H37Rv): Rv0097 (P9WG83)
- Mycobacterium tuberculosis (strain CDC 1551 / Oshkosh): MT0106 (P9WG82)
- Streptomyces coeruleorubidus: ScoE (A0A3B6UEU3)
